Reaction: PMF (MNXM01) [side 1] + Leucyl-Aspartyl-Lysine (MNXM744765) [side 1] = PMF (MNXM01) [side 2] + Leucyl-Aspartyl-Lysine (MNXM744765) [side 2]
Mass and charge balanced. Transport between compartments.
Compounds:
- PMF (MNXM01; mnx:PMF), H, charge 1, SMILES [H+]
- Leucyl-Aspartyl-Lysine (MNXM744765; biggM:leuasplys), C16H30N4O6, charge 0, SMILES CC(C)C[C@@H](N)C(=O)N[C@@H](CC(=O)[O-])C(=O)N[C@H](CCCC[NH3+])C(=O)O

The same reaction in each source database:
- BiGG: H+ [cytosol] + Leucyl-Aspartyl-Lysine [cytosol] = H+ [extracellular] + Leucyl-Aspartyl-Lysine [extracellular]
- VMH: h [extracellular] + Leucyl-Aspartyl-Lysine [extracellular] => h [cytosol] + Leucyl-Aspartyl-Lysine [cytosol]

Names: Transport of LeuAspLys, Extracellular

Source identifiers: BiGG LEUASPLYSt, VMH LEUASPLYSt
MetaNetX MNXR159163
